MNXR101074: Degradation of proteoglycan linkage region, lysosomal

Reaction: D-glucuronate + 2 D-Galactose + D-xylose + 2 sulfate = Chondroitin sulfate E (GalNAc4,6diS-GlcA), degradation product 7 + 5 H2O
Not balanced or not checked.
Compounds:
- D-glucuronate (MNXM1105765; chebi:58720), C6H9O7, charge -1, SMILES O=C([O-])[C@H]1OC(O)[C@H](O)[C@@H](O)[C@@H]1O
- D-Galactose (MNXM1364488; biggM:gal), C6H12O6, charge 0, SMILES OC[C@H]1O[C@H](O)[C@H](O)[C@@H](O)[C@H]1O
- D-xylose (MNXM169454; chebi:53455), C5H10O5, charge 0, SMILES OC1OC[C@@H](O)[C@H](O)[C@H]1O
- sulfate (MNXM58; chebi:16189), O4S, charge -2, SMILES O=S(=O)([O-])[O-]
- Chondroitin sulfate E (GalNAc4,6diS-GlcA), degradation product 7 (MNXM8412; biggM:cs_e_deg7)
- H2O (WATER; mnx:WATER), H2O, charge 0, SMILES [H]O[H]

The same reaction in each source database:
- BiGG LINKDEG4ly (Degradation of proteoglycan linkage region, lysosomal): 2 D-Galactose + D-Glucuronate + 2 H+ + 2 Sulfate + D-Xylose = Chondroitin sulfate E (GalNAc4,6diS-GlcA), degradation product 7 + 5 H2O H2O
